MNXR163122: Tauroursodeoxycholic acid 3-sulfate ABC bile acid transporter

Reaction: Tauroursodeoxycholic acid 3-sulfate [side 1] + H(+) [side 2] + ADP [side 2] + phosphate [side 2] = Tauroursodeoxycholic acid 3-sulfate [side 2] + ATP [side 2] + H2O [side 2]
Mass and charge balanced. Transport between compartments.
Compounds:
- Tauroursodeoxycholic acid 3-sulfate (MNXM1094330; biggM:tudca3s)
- H(+) (MNXM1; mnx:PROTON), H, charge 1, SMILES [H+]
- ADP (MNXM40333; chebi:456216), C10H12N5O10P2, charge -3, SMILES NC1=NC=NC2=C1N=CN2[C@@H]1O[C@H](COP(=O)([O-])OP(=O)([O-])[O-])[C@@H](O)[C@H]1O
- phosphate (MNXM9; chebi:43474), HO4P, charge -2, SMILES [H]OP(=O)([O-])[O-]
- ATP (MNXM3; chebi:30616), C10H12N5O13P3, charge -4, SMILES NC1=NC=NC2=C1N=CN2[C@@H]1O[C@H](COP(=O)([O-])OP(=O)([O-])OP(=O)([O-])[O-])[C@@H](O)[C@H]1O
- H2O (WATER; mnx:WATER), H2O, charge 0, SMILES [H]O[H]

The same reaction in each source database:
- BiGG TUDCA3Sabc (Tauroursodeoxycholic acid 3-sulfate ABC bile acid transporter): ADP C10H12N5O10P2 [cytosol] + H+ [cytosol] + Phosphate [cytosol] + Tauroursodeoxycholic acid 3-sulfate [extracellular] = ATP C10H12N5O13P3 [cytosol] + H2O H2O [cytosol] + Tauroursodeoxycholic acid 3-sulfate [cytosol]
